all-trans-8'-apo-beta-carotenal 15,15'-oxygenase
KEGG ortholog K00464
Symbol: diox1
EC: 1.13.11.75

Reactions catalysed
* all-trans-8'-Apo-beta-carotenal + Oxygen <=> Retinal + (2E,4E,6E)-2,6-Dimethylocta-2,4,6-trienedial (R09601)

Functional classification
* KEGG Orthology (KO) > Not Included in Pathway or Brite > Unclassified: metabolism > Enzymes with EC numbers
* Enzymes > 1. Oxidoreductases > 1.13  Acting on single donors with incorporation of molecular oxygen (oxygenases) > 1.13.11  With incorporation of two atoms of oxygen > 1.13.11.75  all-trans-8'-apo-beta-carotenal 15,15'-oxygenase

Genes in model organisms
* Synechocystis sp. PCC 6803: sll1541

Cross-references
* COG: COG3670

References
* Ruch S et al. Retinal biosynthesis in Eubacteria: in vitro characterization of a novel carotenoid oxygenase from Synechocystis sp. PCC 6803. Mol Microbiol 55:1015-24 (2005) doi:10.1111/j.1365-2958.2004.04460.x
